SKP1
Type: protein
Organism: Homo sapiens
Identifier: P63208
Protein name: S-phase kinase-associated protein 1

Targets:
1. SKP1 up-regulates CUL1 by binding. PMID 10023660
2. SKP1 up-regulates the activity of Cullin 3-RBX1-Skp1 (complex) by binding. PMID 16547521
3. SKP1 is a component of Cullin 1-RBX1-Skp1 (complex); target modified by phosphorylation:Thr286. PMID 17205132
4. SKP1 is a component of Cullin 3-RBX1-Skp1 (complex). PMID 16547521
5. SKP1 is a component of Cullin 7-RBX1-Skp1 (complex); target modified by phosphorylation:Thr286. PMID 17205132
6. SKP1 is a component of Noncanonical PRC1 (complex). PMID 25533466
7. SKP1 is a component of SCF(TBL1) (complex). PMID 20181957
8. SKP1 is a component of SCF-FBW2 (complex). PMID 15640526
9. SKP1 is a component of SCF-FBW7 (complex). PMID 15340381
10. SKP1 is a component of SCF-SKP2 (complex). PMID 15340381
11. SKP1 is a component of SCF-betaTRCP (complex). PMID 10023660
12. SKP1 is a component of Skp1-Pam E3 (complex). PMID 25460509